Synaptic vesicle glycoprotein 2C (gene SV2C, UniProt Q496J9, HMDBP08022, locus 5q13.3)

Organism: Homo sapiens
Location: Cytoplasmic vesicle; Multi-pass membrane protein; secretory vesicle; synaptic vesicle membrane
General function: Involved in transmembrane transport
Specific function: Plays a role in the control of regulated secretion in neural and endocrine cells, enhancing selectively low-frequency neurotransmission. Positively regulates vesicle fusion by maintaining the readily releasable pool of secretory vesicles
Domains: MFS_1 (PF07690), Sugar_tr (PF00083)

Associated metabolites:
Calcium

Gene Ontology:
Component: membrane; integral to membrane; intrinsic to membrane; membrane part; cell part
Function: transporter activity
Process: transmembrane transport; transport; establishment of localization

References:
PMID 15489334, PMID 10470851